CDP-paratose synthetase
KEGG ortholog K12453
Symbol: rfbS
EC: 1.1.1.342

Reactions catalysed:
CDP-3,6-dideoxy-D-glucose + NADP+ <=> CDP-4-dehydro-3,6-dideoxy-D-glucose + NADPH + H+ (R04265)

Pathways:
O-Antigen nucleotide sugar biosynthesis (map00541)
Metabolic pathways (map01100)
Biosynthesis of nucleotide sugars (map01250)

Modules:
CDP-Tyv biosynthesis, Glc-1P => CDP-Par => CDP-Tyv (M01029)

Functional classification:
Enzymes > 1. Oxidoreductases > 1.1  Acting on the CH-OH group of donors > 1.1.1  With NAD+ or NADP+ as acceptor > 1.1.1.342  CDP-paratose synthase

Cross-references:
COG: COG0451

References:
Verma N and Reeves P. Identification and sequence of rfbS and rfbE, which determine antigenic specificity of group A and group D salmonellae. J Bacteriol 171:5694-701 (1989) PMID:2793833
